Hartnup Disorder (SMP0000189, PW000218)

Organism: Homo sapiens
Category: Metabolite Pathway / Disease

Description
Hartunup Disorder (HND, Hartnup Disease) is an autosomal recessive disease caused by a mutation in the SLC6A19 which codes for sodium-dependent neutral amino acid transporter B(0). A deficiency in this enzyme results in accumulation of L-alanine, L-asparagine, L-histidine, indoleacetic acid, L-isoleucine, L-leucine, L-phenylalanine, L-serine, L-threonine, L-tryptophan, L-valine, and L-tyrosine in urine. Symptoms include pellagra, psychosis, ataxia, and mental retardation. Treatment includes nicotinamide.

Reactions
1. Transport: L-Cysteine [Extracellular Space] => L-Cysteine [Cytosol]; transporter: Neutral and basic amino acid transport protein rBAT/B(0,+)-type amino acid transporter 1 (SLC3A1, SLC7A9)
2. Transport: Organic Anion [Cytosol] => Organic Anion [Extracellular Space]; transporter: Solute carrier family 22 member 6 (SLC22A6)
3. Transport: Chloride ion [Cytosol] + Potassium [Cytosol] => Chloride ion [Extracellular Space] + Potassium [Extracellular Space]; transporter: Solute carrier family 12 member 6 (SLC12A6)
4. Transport: Sodium [Extracellular Space] + 2 Chloride ion [Extracellular Space] + Potassium [Extracellular Space] => 2 Chloride ion [Cytosol] + Potassium [Cytosol] + Sodium [Cytosol]; transporter: Solute carrier family 12 member 1 (SLC12A1)
5. Transport: Sodium [Extracellular Space] + Chloride ion [Extracellular Space] => Chloride ion [Cytosol] + Sodium [Cytosol]; transporter: Solute carrier family 12 member 3 (SLC12A3)
6. Transport: Chloride ion [Cytosol] => Chloride ion [Extracellular Space]; transporter: Chloride channel protein ClC-Ka (CLCNKA)
7. Transport: Imino acids [Extracellular Space] + Sodium [Extracellular Space] + Chloride ion [Extracellular Space] => Imino acids [Cytosol] + Chloride ion [Cytosol] + Sodium [Cytosol]; transporter: Sodium- and chloride-dependent transporter XTRP3 (SLC6A20)
8. Transport: 3 Sodium [Cytosol] + 2 Potassium [Extracellular Space] => 3 Sodium [Extracellular Space] + 2 Potassium [Cytosol]; transporter: Sodium/potassium ATPase (ATP1B2, ATP1A1, ATP1B1, FXYD2, ATP1A4, ATP1A2, ATP1B3, ATP1A3)
9. Transport: Organic Cation [Cytosol] => Organic Cation [Extracellular Space]; transporter: Solute carrier family 22 member 2 (SLC22A2)
10. Transport: Sodium [Extracellular Space] => Sodium [Cytosol]; transporter: Epithelial Sodium Channel (SCNN1G, SCNN1D, SCNN1B, SCNN1A)
11. Transport: Large Neutral Amino Acids [Cytosol] => Large Neutral Amino Acids [Extracellular Space]; transporter: SLC3A2/4F2hc Large neutral amino acids transporter small subunit 1 (SLC7A5, SLC3A2), SLC3A2/4F2hc Large neutral amino acids transporter small subunit 2 (SLC7A8, SLC3A2)
12. Transport: Sodium [Extracellular Space] + L-Amino acid [Extracellular Space] => L-Amino acid [Cytosol] + Sodium [Cytosol]; transporter: Excitatory amino acid transporter 3 (SLC1A1)
13. Transport: L-Amino acid [Cytosol] + Sodium [Cytosol] => Sodium [Extracellular Space] + L-Amino acid [Extracellular Space]; transporter: Sodium-coupled neutral amino acid transporter 4 (SLC38A4)
14. Transport: L-Amino acid [Cytosol] + Sodium [Cytosol] => Sodium [Extracellular Space] + L-Amino acid [Extracellular Space]; transporter: SLC3A2/4F2hc Y+L amino acid transporter 2 (SLC3A2, SLC7A6), SLC3A2/4F2hc Y+L amino acid transporter 1 (SLC7A7, SLC3A2)
15. Transport: Hydrogen carbonate [Extracellular Space] => Hydrogen carbonate [Cytosol]
16. Transport: Hydrogen carbonate [Cytosol] => Hydrogen carbonate [Extracellular Space]
17. Transport: Urea [Cytosol] => Urea [Extracellular Space]; transporter: Urea transporter 2 (SLC14A2)
18. Transport: Urea [Extracellular Space] => Urea [Cytosol]; transporter: Urea transporter 2 (SLC14A2)

Linked pathways
Transcription/Translation (SMP0000019) via Epithelial Sodium Channel, Sodium/potassium ATPase, Active Mineralocorticoid receptor (Homo sapiens)_Aldosterone

Proteins
Sodium/potassium-transporting ATPase subunit alpha-3 (ATP1A3, P13637); Solute carrier family 22 member 2 (SLC22A2, O15244); ATPase, (Na+)/K+ transporting, beta 4 polypeptide (B7ZKV8); Chloride channel protein ClC-Ka (CLCNKA, P51800); Sodium/potassium-transporting ATPase subunit gamma (FXYD2, P54710); Large neutral amino acids transporter small subunit 2 (SLC7A8, Q9UHI5); Sodium/potassium-transporting ATPase subunit beta-3 (ATP1B3, P54709); Solute carrier family 12 member 6 (SLC12A6, Q9UHW9); Sodium- and chloride-dependent transporter XTRP3 (SLC6A20, Q9NP91); Solute carrier family 22 member 6 (SLC22A6, Q4U2R8); 4F2 cell-surface antigen heavy chain (SLC3A2, P08195); Y+L amino acid transporter 1 (SLC7A7, Q9UM01); Y+L amino acid transporter 2 (SLC7A6, Q92536); Sodium/potassium-transporting ATPase subunit beta-1 (ATP1B1, P05026); Amiloride-sensitive sodium channel subunit delta (SCNN1D, P51172); Solute carrier family 12 member 3 (SLC12A3, P55017); Amiloride-sensitive sodium channel subunit beta (SCNN1B, P51168); Sodium/potassium-transporting ATPase subunit beta-2 (ATP1B2, P14415); Excitatory amino acid transporter 3 (SLC1A1, P43005); Sodium/potassium-transporting ATPase subunit alpha-4 (ATP1A4, Q13733); Urea transporter 2 (SLC14A2, Q15849); Sodium/potassium-transporting ATPase subunit alpha-1 (ATP1A1, P05023); Sodium-coupled neutral amino acid transporter 4 (SLC38A4, Q969I6); Amiloride-sensitive sodium channel subunit alpha (SCNN1A, P37088); B(0,+)-type amino acid transporter 1 (SLC7A9, P82251); Neutral and basic amino acid transport protein rBAT (SLC3A1, Q07837); Large neutral amino acids transporter small subunit 1 (SLC7A5, Q01650); Mineralocorticoid receptor (NR3C2, P08235); Amiloride-sensitive sodium channel subunit gamma (SCNN1G, P51170); Sodium/potassium-transporting ATPase subunit alpha-2 (ATP1A2, P50993); Solute carrier family 12 member 1 (SLC12A1, Q13621)

Metabolites
Aldosterone; Chloride ion; Hydrogen carbonate; Imino acids; L-Amino acid; L-Cysteine; Large Neutral Amino Acids; Organic Anion; Organic Cation; Potassium; Sodium; Urea

References
PMID 15681018, PMID 999542, PMID 25318757, PMID 11473623, PMID 24855283, PMID 8812482, PMID 12112667, PMID 8528245, PMID 2430951, PMID 7536695, PMID 14702039, PMID 12953268, PMID 12539047, PMID 15174025, PMID 22842232